Possible Homo sapiens genes, matched automatically to the figure's text: AZIN2

Caption: Folate structure and compartmentation of the plant folate synthesis pathway. A, tetrahydrofolate, with the pABA moiety colored red. Other natural folates have one-carbon units attached to the N5 and/or N10 positions. A γ-linked polyglutamyl tail of up to about six residues is usually attached to the first glutamate. B, the currently accepted scheme of folate biosynthesis in plants, showing subcellular locations of biosynthetic steps and of pABA esterification (highlighted in rose) and hypothetical transport steps for pABA-Glc into the mitochondrion and vacuole tested in this study (dashed arrows). Note that polyglutamylation of folates also occurs in the cytosol and plastids. ADC, aminodeoxychorismate; DHF, dihydrofolate; DHM, dihydromonapterin; DHN, dihydroneopterin; DHP, dihydropteroate; HMDHP, hydroxymethyldihydropterin; -P, phosphate; -P2, pyrophosphate, -P3, triphosphate; THF, tetrahydrofolate; UDP-Glc, UDP-glucose.
Paper: Metabolism of the Folate Precursor p-Aminobenzoate in Plants. Aymerick Eudes, et al. J Biol Chem. 2008 May 30;283(22):15451-15459. PMC2397476, FIGURE 1
Pathway figure: Folate structure and compartmentation of the plant folate synthesis pathway
